# deacetylase
KEGG ortholog K20583
Symbol: livD, parD
EC: 3.5.1.-

Reactions catalysed
2'''-N-Acetyl-6'''-deamino-6'''-hydroxyparomomycin II + H2O <=> 6'''-Deamino-6'''-hydroxyparomomycin II + Acetate (R11283)

Pathways
Neomycin, kanamycin and gentamicin biosynthesis (map00524)
Biosynthesis of secondary metabolites (map01110)

References
Clausnitzer D et al. The oxidoreductases LivQ and NeoQ are responsible for the different 6'-modifications in the aminoglycosides lividomycin and neomycin. J Appl Microbiol 111:642-51 (2011) doi:10.1111/j.1365-2672.2011.05082.x
